Reaction: octadecanoyl-CoA + a sphingoid base = CoA + an N-octadecanoyl-sphingoid base
Not balanced or not checked.
Compounds:
- octadecanoyl-CoA (MNXM1104352; chebi:57394), C39H66N7O17P3S, charge -4, SMILES CCCCCCCCCCCCCCCCCC(=O)SCCNC(=O)CCNC(=O)[C@H](O)C(C)(C)COP(=O)([O-])OP(=O)([O-])OC[C@H]1O[C@@H](N2C=NC3=C2N=CN=C3N)[C@H](O)[C@@H]1OP(=O)([O-])[O-]
- a sphingoid base (MNXM1364422; chebi:84410), C3H9NO2*, charge 1, SMILES [*][C@@H](O)[C@@H]([NH3+])CO
- CoA (MNXM727276; chebi:57287), C21H32N7O16P3S, charge -4, SMILES CC(C)(COP(=O)([O-])OP(=O)([O-])OC[C@H]1O[C@@H](N2C=NC3=C2N=CN=C3N)[C@H](O)[C@@H]1OP(=O)([O-])[O-])[C@@H](O)C(=O)NCCC(=O)NCCS
- an N-octadecanoyl-sphingoid base (MNXM743321; chebi:144711), C21H42NO3*, charge 0, SMILES [*][C@@H](O)[C@H](CO)NC(=O)CCCCCCCCCCCCCCCCC

The same reaction in each source database:
- Rhea: a sphingoid base + octadecanoyl-CoA = an N-octadecanoyl-sphingoid base + CoA + H(+)

Names: sphingoid base N-stearoyltransferase
EC numbers: 2.3.1.299 (sphingoid base N-stearoyltransferase)
Source identifiers: Rhea 61476
MetaNetX MNXR198398
